L-methionine biosynthesis via de novo pathway in Ectopseudomonas mendocina (strain ymp) (Pseudomonas mendocina)

Class: Amino-acid biosynthesis

Sub-pathway: L-methionine from L-homocysteine (MetE route)
Step 1 of 1: 5-methyltetrahydropteroyltriglutamate--homocysteine methyltransferase, gene metE (Pmen_1683), UniProt A4XSY1, EC 2.1.1.14
  5-methyltetrahydropteroyltri-L-glutamate + L-homocysteine = tetrahydropteroyltri-L-glutamate + L-methionine [RHEA:21196]
  Cofactors: Zn(2+)
  Function: Catalyzes the transfer of a methyl group from 5-methyltetrahydrofolate to homocysteine resulting in methionine formation.
  Evidence for the pathway: by sequence model

Sub-pathway: O-succinyl-L-homoserine from L-homoserine
Step 1 of 1: Homoserine O-succinyltransferase, gene metXS (Pmen_4155), UniProt A4XZY6, EC 2.3.1.46
  L-homoserine + succinyl-CoA = O-succinyl-L-homoserine + CoA [RHEA:22008]
  Location: Cytoplasm
  Evidence for the pathway: by sequence model
